EC 1.14.13.8: flavin-containing monooxygenase (BRENDA) (part 3 of 14)

Substrates and products:
- FMO oxygenates drugs and xenobiotics containing a soft nucleophile, usually nitrogen or sulfur, isozyme substrate specificity, detailed overview, no activity with 1,3-diphenylthiourea; Homo sapiens [Krueger 2005]
- FMO oxygenates oxygenates a wide range of sulfur- and nitrogen-containing xenobiotics and, in some cases, also oxygenates selenium, iodine, boron, phosphorus and even carbon, it oxidizes drugs and xenobiotics containing a soft nucleophile, usually nitrogen or sulfur, utilizing the reducing equivalents of NADPH to reduce 1 atom of molecular oxygen to water, while the other atom is used to oxidize the substrate, FMO does not require a reductase to transfer electrons from NADPH, liver isozyme FMO1 shows a very promiscuous substrate specificity, isozyme substrate specificity, detailed overview; Sus scrofa [Krueger 2005]
- FMO oxygenates soft nucleophiles, and converts lipophilic compounds into more hydrophilic metabolites, potential adverse drug-drug interactions are minimized for drugs prominently metabolized by FMO, substrate specificities of isozmes, overview; Homo sapiens [Cashman 2005]
- N- and S-oxygenation activity of truncated wild-type human flavin-containing monooxygenase 3 and its common polymorphic variants, overview. The enzyme binds noncovalently one molecule of FAD and is reduced by NADPH before exerting its catalysis; Homo sapiens [Bortolussi 2021]
- S-oxygenation of N-substituted thioureas; Sus scrofa, Mesocricetus auratus [Poulsen 1979b]
- analysis of the uncoupling reactions in the catalytic cycle of enzyme FMO3, overview. The level of uncoupling varies between 50% and 70% (wild-type) and 90-98% (mutant N61S) for incubations with NADPH and benzydamine over a period of 5 or 20 min, respectively. The substrate lowers the level of uncoupling only related to the H2O2 and not the superoxide radical. In the absence of the substrate benzydamine (BZD), mutant N61S produces higher amounts of H2O2 compared to wild-type; Homo sapiens [Catucci 2019]
- carbophenothion, i.e. S-4-chlorophenylthiomethyl O,O-diethyl phosphorodithioate, and fonofos, i.e. O-ethyl S-phenyl (RS)-ethylphosphonodithioate, are poor substrates; Homo sapiens [Furnes 2005]
- catalyzes NADPH- and O2-dependent N-oxidation of N-substituted amines and hydrazines and the S-oxidation of thioureylenes and thiols; Sus scrofa [Poulsen 1976, Ziegler 1978]
- comparison of FMO3 and FMO5; Homo sapiens [Overby 1997]
- formation of a highly stable C4a-hydroperoxyflavin intermediate of hFMO1 upon reduction by NADPH in presence of O2, the intermediate is not fully re-oxidized after 30 min at 15°C in the absence of substrate. The enzyme is below 1% uncoupled in the presence of substrate. Higher stability of the hFMO1 intermediate compared to the stability of the intermediate of isozyme hFMO3; Homo sapiens [Cheropkina 2021]
- human FMO1 catalyzes the oxygenation of hypotaurine in vitro. Ability of hypotaurine to act as a competitor substrate of FMO1 is assessed by measuring the effect of various concentrations of hypotaurine on FMO1-catalyzed S-oxygenation of methimazole; Homo sapiens [Veeravalli 2020]
- identification of GSK5182 N-oxide products by mass spectrometry; Homo sapiens [Catucci 2018]
- isoform FMO5 exhibits a low catalytic activity only for sulfoxidation of methyl 4-tolyl sulfide; Homo sapiens [Lang 1998]
- isozyme FMO5 does not metabolize 5-[[3-(dimethylamino)propyl]amino]-8-hydroxy-6H-[1,2,3]triazolo[4,5,1-de]acridin-6-one (C-1305); Rattus norvegicus [Fedejko-Kap 2011]
- isozyme FMO5 does not metabolize C-1305; Homo sapiens [Fedejko-Kap 2011]
- modulation of activity by site directed mutagenesis; Homo sapiens [Adali 1999]
- no activity with glutathione; Mycobacterium tuberculosis [Saraav 2017]
- overview on specificity; Mus musculus, Rattus norvegicus, Oryctolagus cuniculus [Tynes 1985b]
- overview on substrate specifities and requirements of FMO1, FMO3; Homo sapiens [Cashman 2000]
- reaction can be functionally separated into 2 partial reactions: 1. a reduced pyridine nucleotide and oxygen-dependent N-oxide synthase, 2. an N-oxide dealkylase; Sus scrofa [Ziegler 1966]
- specificity of FMO-I and FMO-II; Cavia porcellus [Yamada 1990]
- stereoselectivity of male and female liver microsomes, and of recombinant isozymes FMO1, FMO3, and FMO4, overview; Homo sapiens [Elfarra 2005]
- stereoselectivity of purified isozymes FMO1 and FMO3, overview; Rattus norvegicus [Elfarra 2005]
- stereoselectivity of recombinant isozymes FMO1, FMO2, and FMO3; Oryctolagus cuniculus [Elfarra 2005]
- study of oxidative half-reaction; Sus scrofa [Beaty 1981b]
- study of reductive half-reaction; Sus scrofa [Beaty 1981a]
- substrate specificity of the recombinant PTDH-mFMO fusion enzyme, overview; Methylophaga sp., Methylophaga sp. SK1 [Rioz-Martinez 2011]
- substrate specificity, the ability to stabilize the hydroperoxyflavin intermediate in substrate oxygenation is crucial involving NADP(H), overview; Methylophaga aminisulfidivorans, Methylophaga aminisulfidivorans SK1 [Alfieri 2008]
- substrates are a wide range of nucleophilic nitrogen-, sulfur-, phosphorus-, and selenium heteroatom-containing chemicals, drugs, and agricultural agents; Ovis aries [Demirdoegen 2005]
- the enzyme does not oxidize glutathione or cysteine; Corynebacterium glutamicum, Corynebacterium glutamicum ATCC13032 [Ameria 2015]
- the lung isozyme is distinct from the liver isozyme in having high activity toward primary alkyl amines, restricted substrate specificity related to steric properties, resistance to detergent inhibition and enhanced thermal stability, and restricted substrate access, no activity of the lung isozyme with 1,3-diphenylthiourea, chlorpromazine and imipramine by isozyme FMO2, isozyme substrate specificity, detailed overview; Oryctolagus cuniculus [Krueger 2005]
- (R)-metamphetamine + NADPH + H+ + O2 -> (R)-metamphetamine N-oxide + NADP+ + H2O (substrate of isoform FMO1); Homo sapiens [Phillips 2017]
- (S)-metamphetamine + NADPH + H+ + O2 -> (S)-metamphetamine N-oxide + NADP+ + H2O (substrate of isoforms FMO1 and FMO3); Homo sapiens [Phillips 2017]
- (S)-nicotine + NADPH + H+ + O2 -> ?; Homo sapiens [Fu 2017]
- 1,1-dimethylhydrazine + NADPH + O2 -> formaldehyde + CH3N2H3 + NADP+; Rattus norvegicus, Sus scrofa, Mesocricetus auratus [Prough 1981]
- 1,2,3,4-tetrahydroisoquinoline + NADPH + O2 -> ?; Rattus norvegicus, Sus scrofa [Kawaji 1995, Wu 1994]
- 1,2-dimethylhydrazine + NADPH + H+ + O2 <=> 1,2-dimethylhydrazine N-oxide + NADP+ + H2O; Sus scrofa [Prough 1981]
- 1,2-dimethylhydrazine + NADPH + O2 -> ?; Rattus norvegicus, Mesocricetus auratus [Prough 1981]
- 1,2-dimethylphenylhydrazine + NADPH + O2 -> ?; Rattus norvegicus, Mesocricetus auratus [Prough 1981]
- 1-[4-(methylsulfanyl)phenyl]ethanone + NADPH + H+ + O2 -> (R,S)-1-[4-(methylsulfanyl)phenyl]ethanone S-oxide + NADP+ + H2O (sulfoxidation of the thioanisole derivative by recombinant PTDH-mFMO fusion protein. Enantiomeric reaction with 21% R-enantiomer as product); Methylophaga sp., Methylophaga sp. SK1 [Rioz-Martinez 2011]
- 1-butanethiol + NADPH + O2 -> ?; Mus musculus, Rattus norvegicus, Sus scrofa, Oryctolagus cuniculus [Tynes 1985b]
- 1-methyl-1-phenylhydrazine + NADPH + O2 -> ?; Rattus norvegicus, Sus scrofa, Mesocricetus auratus [Prough 1981]
- 1-methyl-2-benzylhydrazine + NADPH + H+ + O2 <=> 1-methyl-2-benzylhydrazine N-oxide + NADP+ + H2O; Sus scrofa [Prough 1981]
- 1-methyl-2-benzylhydrazine + NADPH + O2 -> ?; Rattus norvegicus, Mesocricetus auratus [Prough 1981]
- 1-methyl-2-thioimidazole + NADPH + O2 -> ?; Sus scrofa [Paterson 1983]
- 1-methyl-4-phenyl-1,2,3,6-tetrahydropyridine + NADPH + H+ + O2 -> 1-methyl-4-phenyl-1,2,3,6-tetrahydropyridine N-oxide + NADP+ + H2O; Mus musculus, Mus musculus C-57 BL, Rattus norvegicus, Callithrix jacchus [Chiba 1988, Chiba 1995, Uehara 2015]
- 1-methyl-4-phenyl-1,2,3,6-tetrahydropyridine + NADPH + O2 -> ?; Sus scrofa, Rattus norvegicus [Wu 1995, Kawaji 1995, Wu 1994]
- 1-methyl-6,7-dihydroxytetrahydroisoquinoline + NADPH + O2 -> ?; Sus scrofa [Wu 1994]
- 10-([N,N-dimethylaminopentyl]-2-trifluoromethyl)phenothiazine + NADPH + O2 -> ?; Homo sapiens [Cashman 1999]
- 10-(N,N-dimethylaminoalkyl)-2-(trifluoromethyl) phenothiazines + NADPH + O2 -> ? (with the alkyl side chain varying in length from 2 to 7 carbons, liver isozyme FMO1); Sus scrofa [Krueger 2005]
- 10-(N,N-dimethylaminoalkyl)-2-(trifluoromethyl) phenothiazines + NADPH + O2 -> ? (with the alkyl side chain varying in length from 5 to 7 carbons, no activity with shorter side chains by isozyme FMO2); Oryctolagus cuniculus [Krueger 2005]
- 10-(N,N-dimethylaminooctyl)2-(trifluoromethyl)phenothiazene + NADPH + H+ + O2 -> ? + NADP+ + H2O; Homo sapiens, Mus musculus [Motika 2012]
- 10-(N,N-dimethylaminooctyl)2-(trifluoromethyl)phenothiazine + NADPH + H+ + O2 <=> 10-(N,N-dimethylaminooctyl)2-(trifluoromethyl)phenothiazine N-oxide + NADP+ + H2O; Mus musculus [Motika 2012]
- 10-(N,N-dimethylaminopentyl)-2-(trifluoromethyl)phenothiazine + NADPH + O2 -> ? (isozyme FMO3); Homo sapiens [Zhou 2006]
- 10-[(N,N-dimethylaminooctyl)-2-(trifluoromethyl)]phenothiazine + NADPH + H+ + O2 -> 10-[(N,N-dimethylaminooctyl)-2-(trifluoromethyl)]phenothiazine N-oxide + NADP+ + H2O; Homo sapiens [Reddy 2010]
- 10-[(N,N-dimethylaminopentyl)-2-(trifluoromethyl)]phenothiazine + NADPH + O2 -> ? (i.e. 5-DPT or diethylenetriaminepentaacetic acid); Homo sapiens [Borbas 2006a]
- 10-N-(n-octylamino)-2-(trifluoromethyl) phenothiazine + NADPH + O2 -> 10-N-(n-octylamino)-2-(trifluoromethyl) phenothiazine N-oxide + NADP+ + H2O (formation of the cis-oxime); Homo sapiens [Krueger 2005]
- 2 bicyclo[4.2.0]octan-7-one + 2 NADH + 2 H+ + 2 O2 -> (3aS,7aS)-hexahydro-1-benzofuran-2(3H)-one + (3aR,7aS)-hexahydro-2-benzofuran-1(3H)-one + 2 NAD+ + 2 H2O; Rhodococcus jostii [Huang 2017]
- 2,4,5-trichlorphenol + O2 -> 2,5-dichlorohydroquinone + H2O + Cl- (100% conversion); Ralstonia pickettii, Ralstonia pickettii DTP0602 [Pimviriyakul 2017]
- 2,4,6-trichlorphenol + O2 -> 2,6-dichlorohydroquinone + H2O + Cl- (72% conversion); Ralstonia pickettii, Ralstonia pickettii DTP0602 [Pimviriyakul 2017]
- 2,4-dichlorphenol + O2 -> chlorohydroquinone + H2O + Cl- (100% conversion); Ralstonia pickettii, Ralstonia pickettii DTP0602 [Pimviriyakul 2017]
- 2-(methylsulfanyl)pyridine + NADPH + H+ + O2 -> 2-(methylsulfanyl)pyridine S-oxide + NADP+ + H2O (sulfoxidation by recombinant PTDH-mFMO fusion protein); Methylophaga sp., Methylophaga sp. SK1 [Rioz-Martinez 2011]
- 2-(methylsulfanyl)thiophene + NADPH + H+ + O2 -> 2-(methylsulfanyl)thiophene S-oxide + NADP+ + H2O (sulfoxidation by recombinant PTDH-mFMO fusion protein); Methylophaga sp., Methylophaga sp. SK1 [Rioz-Martinez 2011]
- 2-[(methylsulfanyl)methyl]furan + NADPH + H+ + O2 -> 2-[(methylsulfanyl)methyl]furan S-oxide + NADP+ + H2O (sulfoxidation by recombinant PTDH-mFMO fusion protein); Methylophaga sp. [Rioz-Martinez 2011]
- 2-[2-(4-methoxyphenyl)-2-oxoethyl]-acrylic acid + NADPH + H+ + O2 -> ? (a synthetic 10-(N,N-dimethylaminoalkyl)-2-(trifluoromethyl)phenothiazine analogue); Mus musculus [Zhang 2007]
- 2-acetylsulfanylmethyl-4-(4-methoxyphenyl)-4-oxobutyric acid + NADPH + H+ + O2 -> ?; Mus musculus [Zhang 2007]
- 2-chlorophenol + O2 -> chlorohydroquinone + H2O; Ralstonia pickettii, Ralstonia pickettii DTP0602 [Pimviriyakul 2017]
- 2-chlorophenyl methyl sulfide + NADPH + H+ + O2 -> (R,S)-2-chlorophenyl methyl sulfide S-oxide + NADP+ + H2O (sulfoxidation of the thioanisole derivative by recombinant PTDH-mFMO fusion protein. Enantiomeric reaction with 75% R-enantiomer as product); Methylophaga sp., Methylophaga sp. SK1 [Rioz-Martinez 2011]
- 2-mercaptobenzimidazole + NADPH + O2 -> ?; Mus musculus, Rattus norvegicus, Sus scrofa, Oryctolagus cuniculus [Tynes 1985b, Poulsen 1979b]
- 3-chlorophenyl methyl sulfide + NADPH + H+ + O2 -> (R,S)-3-chlorophenyl methyl sulfide S-oxide + NADP+ + H2O (sulfoxidation of the thioanisole derivative by recombinant PTDH-mFMO fusion protein. Enantiomeric reaction with 15% R-enantiomer as product); Methylophaga sp. [Rioz-Martinez 2011]
- 3-hydroxy-nabumetone + NADPH + H+ + O2 activation reaction; products: ? + NADP+ + H2O; Homo sapiens [Matsumoto 2021]
- 4-(4-methoxyphenyl)-2-methylsulfanylmethyl-4-oxobutyric acid + NADPH + H+ + O2 -> ? (FMO1, poor activity with FMO3 and FMO5); Mus musculus [Zhang 2007]
- 4-(4-methylphenyl)-2-methylsulfanylmethyl-4-oxobutyric acid + NADPH + H+ + O2 -> ? (FMO1 and FMO5, no activity with FMO3); Mus musculus [Zhang 2007]
- 4-(methylsulfanyl)benzonitrile + NADPH + H+ + O2 -> (R,S)-4-(methylsulfanyl)benzonitrile S-oxide + NADP+ + H2O (sulfoxidation of the thioanisole derivative by recombinant PTDH-mFMO fusion protein. Enantiomeric reaction with 22% S-enantiomer as product); Methylophaga sp. [Rioz-Martinez 2011]
- 4-(methylsulfanyl)phenol + NADPH + H+ + O2 -> (R,S)-4-(methylsulfanyl)phenol S-oxide + NADP+ + H2O (sulfoxidation of the thioanisole derivative by recombinant PTDH-mFMO fusion protein. Enantiomeric reaction with 81% S-enantiomer as product); Methylophaga sp. [Rioz-Martinez 2011]
- 4-chlorophenol + O2 -> hydroquinone + H2O + Cl- (100% conversion); Ralstonia pickettii, Ralstonia pickettii DTP0602 [Pimviriyakul 2017]
- 4-chlorophenyl methyl sulfide + NADPH + H+ + O2 -> (R,S)-4-chlorophenyl methyl sulfide S-oxide + NADP+ + H2O (sulfoxidation of the thioanisole derivative by recombinant PTDH-mFMO fusion protein. Enantiomeric reaction with 95% S-enantiomer as product); Methylophaga sp. [Rioz-Martinez 2011]
- 5,6-dimethylxanthenone-4-acetic acid + NADPH + H+ + O2 -> ? (substrate of isoform FMO3, methyl hydroxylation); Homo sapiens [Phillips 2017]
- 5-[[3-(dimethylamino)propyl]amino]-8-hydroxy-6H-[1,2,3]triazolo[4,5,1-de]acridin-6-one + NADPH + H+ + O2 -> 5-[[3-(dimethylnitroryl)propyl]amino]-8-hydroxy-6H-[1,2,3]triazolo[4,5,1-de]acridin-6-one + NADP+ + H2O (i.e. C-1305); Rattus norvegicus, Homo sapiens [Fedejko-Kap 2011]
- 5-[[3-(dimethylamino)propyl]amino]-8-methoxy-6H-[1,2,3]triazolo[4,5,1-de]acridin-6-one + NADPH + H+ + O2 -> 5-[[3-(dimethylnitroryl)propyl]amino]-8-methoxy-6H-[1,2,3]triazolo[4,5,1-de]acridin-6-one + NADP+ + H2O (i.e. C-1299); Rattus norvegicus, Homo sapiens [Fedejko-Kap 2011]
- 5-[[3-(dimethylamino)propyl]amino]-8-methoxy-6H-[1,2,3]triazolo[4,5,1-de]acridin-6-one + NADPH + H+ + O2 -> 5-[[3-(dimethylnitroryl)propyl]amino]-8-methoxy-6H-[1,2,3]triazolo[4,5,1-de]acridin-6-one + NADP+ + H2O (i.e. C-1305); Homo sapiens [Fedejko-Kap 2011]
- 9-hydroxy-5,6-dimethyl-N-(2-(dimethylamino)ethyl)-6H-pyrido(4,3-B)-carbazole-1-carboxamide + NADPH + H+ + O2 -> 2-(9-hydroxy-5,6-dimethyl-6H-pyrido[4,3-b]carbazole-1-carboxamido)-N,N-dimethylethan-1-amine oxide + NADP+ + H2O (substrate of isoform FMO3); Homo sapiens [Phillips 2017]
- albendazole + NADPH + H+ + O2 -> albendazole S-oxide + NADP+ + H2O (substrate of isoform FMO3); Homo sapiens [Phillips 2017]
- aldicarb + NADPH + O2 -> ?; Oncorhynchus mykiss [Schlenk 2004]
- almotriptan + NADPH + H+ + O2 -> almotriptan N-oxide + NADP+ + H2O (substrate of isoform FMO3); Homo sapiens [Phillips 2017]
- alpha-naphthylthiourea + NADPH + O2 -> ?; Mus musculus, Rattus norvegicus, Sus scrofa, Oryctolagus cuniculus [Tynes 1985b]
- aminopyrine + NADPH + O2 -> ?; Mus musculus, Rattus norvegicus, Sus scrofa, Oryctolagus cuniculus [Tynes 1985b]
- ammonia + NADPH + H+ + O2 -> ? + NADP+ + H2O; Homo sapiens [Castrignano 2010]
- amphetamine + NADPH + H+ + O2 -> ? (an antipsychotic agent, is converted to the hydroxylamine); Homo sapiens [Phillips 2007a, Phillips 2008]
- amphetamine + NADPH + H+ + O2 -> amphetamine N-oxide + NADP+ + H2O (substrate of isoform FMO3); Homo sapiens [Phillips 2017]
- benzydamine + NADPH + H+ + O2 -> ? (i.e. 3-(1-benzyl-1H-indazol-3-yloxy)-N,N-dimethylpropan-1-amine); Homo sapiens [Catucci 2017]
- benzydamine + NADPH + H+ + O2 -> benzydamine N-oxide + NADP+ + H2O; Callithrix jacchus, Homo sapiens, Rattus norvegicus, Canis lupus familiaris, Macaca fascicularis [Uehara 2015, Taniguchi-Takizawa 2015]
- benzydamine + NADPH + H+ + O2 -> benzydamine N-oxide + NADP+ + H2O (N-oxidation); Homo sapiens, Canis lupus familiaris [Lickteig 2009]
- benzydamine + NADPH + H+ + O2 -> benzydamine N-oxide + NADP+ + H2O (N-oxygenation of benzydamine by the wild-type and N61S mutant variant of FMO3); Homo sapiens [Catucci 2019]
- benzydamine + NADPH + H+ + O2 -> benzydamine N-oxide + NADP+ + H2O (a nonsteroidal antiinflammatory drug, is converted to the N-oxide); Homo sapiens [Phillips 2007a]
- benzydamine + NADPH + H+ + O2 -> benzydamine N-oxide + NADP+ + H2O (high activity); Homo sapiens [Bortolussi 2021]
- benzydamine + NADPH + H+ + O2 -> benzydamine N-oxide + NADP+ + H2O (substrate of isoforms FMO1 and FMO3); Mus musculus, Homo sapiens [Tanino 2017, Phillips 2017]
- benzydamine + NADPH + O2 -> benzydamine N-oxide + NADP+ + H2O; Rattus norvegicus, Macaca fascicularis [Borbas 2006b, Uno 2013]
- benzydamine + NADPH + O2 -> benzydamine N-oxide + NADP+ + H2O (highest activity of all isoforms tested); Macaca fascicularis [Uno 2013]
- benzyl ethyl sulfide + NADPH + H+ + O2 -> benzyl ethyl sulfide S-oxide + NADP+ + H2O (sulfoxidation by recombinant PTDH-mFMO fusion protein); Methylophaga sp. [Rioz-Martinez 2011]
- benzyl methyl sulfide + NADPH + H+ + O2 -> benzyl methyl sulfide S-oxide + NADP+ + H2O (sulfoxidation by recombinant PTDH-mFMO fusion protein); Methylophaga sp. [Rioz-Martinez 2011]
- benzylhydrazine + NADPH + H+ + O2 <=> benzylhydrazine N-oxide + NADP+ + H2O; Sus scrofa [Prough 1981]
- benzylhydrazine + NADPH + O2 -> ?; Rattus norvegicus, Mesocricetus auratus [Prough 1981]
- beta-ethylphenylhydrazine + NADPH + H+ + O2 <=> beta-ethylphenylhydrazine N-oxide + NADP+ + H2O; Sus scrofa [Prough 1981]
- beta-ethylphenylhydrazine + NADPH + O2 -> ?; Rattus norvegicus, Mesocricetus auratus [Prough 1981]
- bicyclo[3.2.0]hept-2-en-6-one + NADH + H+ + O2 -> ?; Rhodococcus jostii [Huang 2017]
- bicyclo[3.2.0]hept-2-en-6-one + NADPH + H+ + O2 -> ?; Rhodococcus jostii [Huang 2017]
- bupivacaine + NADPH + O2 -> bupivacaine-oxide + NADP+; Sus scrofa [Wu 2004]
- butyl ethyl sulfide + NADPH + H+ + O2 -> butyl ethyl sulfide S-oxide + NADP+ + H2O (sulfoxidation by recombinant PTDH-mFMO fusion protein); Methylophaga sp. [Rioz-Martinez 2011]
- butyl methyl sulfide + NADPH + H+ + O2 -> butyl methyl sulfide S-oxide + NADP+ + H2O (sulfoxidation by recombinant PTDH-mFMO fusion protein); Methylophaga sp. [Rioz-Martinez 2011]
- butylhydrazine + NADPH + H+ + O2 <=> butylhydrazine N-oxide + NADP+ + H2O; Sus scrofa [Prough 1981]
- butylhydrazine + NADPH + O2 -> ?; Rattus norvegicus, Mesocricetus auratus [Prough 1981]
- chlorpromazine + NADPH + H+ + O2 -> chlorpromazine N-oxide + NADP+ + H2O (a dopemaine D2 antagonist); Homo sapiens [Phillips 2007a, Phillips 2008]
- chlorpromazine + NADPH + H+ + O2 -> chlorpromazine oxide + NADP+ + H2O; Bos taurus [Aktas 2009]
- chlorpromazine + NADPH + O2 -> ?; Cavia porcellus [Yamada 1990]
- chlorpromazine + NADPH + O2 -> ? (liver isozyme FMO1); Sus scrofa [Krueger 2005]
- chlorpromazine + NADPH + O2 -> ? (liver microsomes); Ovis aries [Demirdoegen 2005]
- chlorpromazine + NADPH + O2 -> chlorpromazine N-oxide + NADP+ + H2O; Homo sapiens [Borbas 2006a]
- cimetidine + NADPH + H+ + O2 -> cimetidine S-oxide + NADP+ + H2O (S-oxygenation of cimetidine, i.e. CIM, a histamine H2-receptor antagonist of therapeutic utility in the treatment of peptic ulcer disease and gastric hypersecretory syndromes. Development of in-line screening and an off-line chiral CE method for determination of the stereoselectivity of flavin-containing monooxygenase isoforms FMO1, FMO3, and FMO5 using chiral specific selectors, overview); Homo sapiens [Hai 2009]
- cimetidine + NADPH + H+ + O2 -> cimetidine S-oxide + NADP+ + H2O (substrate of isoforms FMO1 and FMO3); Homo sapiens [Phillips 2017]
- clomiphene + NADPH + H+ + O2 -> ? (i.e. 2-[4-[2-chloro-1,2-diphenylethenyl]phenoxy]-N,N-diethylethanamine); Homo sapiens [Catucci 2017]
- clomiphene + NADPH + H+ + O2 -> clomiphene N-oxide + NADP+ + H2O; Homo sapiens [Catucci 2018]
- clozapine + NADPH + H+ + O2 -> ?; Homo sapiens [Fu 2017]
- clozapine + NADPH + H+ + O2 -> clozapine N-oxide + NADP+ + H2O (N-oxidation); Homo sapiens, Canis lupus familiaris [Lickteig 2009]
- clozapine + NADPH + H+ + O2 -> clozapine N-oxide + NADP+ + H2O (an antipsychotic agent, is converted to the N-oxide); Homo sapiens [Phillips 2007a, Phillips 2008]
- clozapine + NADPH + H+ + O2 -> clozapine N-oxide + NADP+ + H2O (substrate of isoform FMO3); Homo sapiens [Phillips 2017]
- contezolid + NADPH + H+ + O2 -> contezolid N-oxide + NADP+ + H2O (substrate of isoform FMO5); Homo sapiens [Phillips 2017]
- cyclobutanone + NADH + H+ + O2 -> gamma-butyrolactone + NAD+ + H2O; Rhodococcus jostii [Huang 2017]
- cyclohexyl methyl sulfide + NADPH + H+ + O2 -> cyclohexyl methyl sulfide S-oxide + NADP+ + H2O (sulfoxidation by recombinant PTDH-mFMO fusion protein); Methylophaga sp. [Rioz-Martinez 2011]
- cysteamine + NADPH + H+ + O2 -> ?; Corynebacterium glutamicum, Corynebacterium glutamicum ATCC13032, Homo sapiens [Ameria 2015, Fu 2017]
- cysteamine + NADPH + O2 -> ?; Cavia porcellus, Mus musculus, Rattus norvegicus, Sus scrofa, Oryctolagus cuniculus [Yamada 1990, Tynes 1985b, Kawaji 1995]
- danusertib + NADPH + H+ + O2 -> danusertib N-oxide + NADP+ + H2O (substrate of isoform FMO3); Homo sapiens [Phillips 2017]
- dapsone + NADPH + O2 -> ? (isozyme FMO3, not FMO1); Homo sapiens [Vyas 2006]
- dasatinib + NADPH + H+ + O2 -> 4-(6-((5-((2-chloro-6-methylphenyl)carbamoyl)thiazol-2-yl)amino)-2-methylpyrimidin-4-yl)-1-(2-hydroxyethyl)piperazine 1-oxide + NADP+ + H2O (substrate of isoform FMO3); Homo sapiens [Phillips 2017]
- demeton-O + NADPH + O2 -> demeton-O sulfoxide + NADP+ + H2O (i.e. O,O-diethyl O-2-ethylthioethyl phosphorothioate, isozymes FMO1 and FMO3, higher activity by FMO1); Homo sapiens [Furnes 2005]
- deprenyl + NADPH + H+ + O2 -> ?; Sus scrofa [Wu 1995]
- deprenyl + NADPH + H+ + O2 -> ? (a monoamine oxidase type B inhibitor, is converted to the hydroxylamine); Homo sapiens [Phillips 2007a, Phillips 2008]
- deprenyl + NADPH + H+ + O2 -> deprenyl N-oxide + NADP+ + H2O (substrate of isoforms FMO1 and FMO3); Homo sapiens [Phillips 2017]
- dibenzylamine + NADPH + O2 -> ?; Mus musculus, Rattus norvegicus, Sus scrofa, Oryctolagus cuniculus [Tynes 1985b]
- dimethylsulfone + NADH + H+ + O2 -> methanesulfinate + NAD+ + H2O; Pseudomonas fluorescens, Pseudomonas fluorescens Pf0-1 [Wicht 2016]
- disulfoton + NADPH + H+ + O2 -> ?; Homo sapiens [Fu 2017]
- disulfoton + NADPH + H+ + O2 -> ? (a thioether-containing organophosphate insecticide); Homo sapiens [Phillips 2007a]
- E-7016 + NADPH + H+ + O2 -> ? (substrate of isoform FMO5, Bayer Villiger oxidation); Homo sapiens [Phillips 2017]
- ephedrine + NADPH + O2 -> ?; Mus musculus, Rattus norvegicus, Sus scrofa, Oryctolagus cuniculus [Tynes 1985b]
- esonarimod + NADPH + H+ + O2 -> S-methyl esonarimod + NADP+ + H2O (a antirheumatic drug, is converted to the S-oxide); Homo sapiens [Phillips 2007a]
- ethiofencarb + NADPH + O2 -> ethiofencarb sulfoxide + NADP+ + H2O (i.e. alpha-ethylthio-o-tolyl methylcarbamate, isozymes FMO1 and FMO3, higher activity by FMO1); Homo sapiens [Furnes 2005]
- ethionamide + NADPH + H+ + O2 -> ? (an antibiotic agent); Homo sapiens [Phillips 2007a, Phillips 2008]
- ethionamide + NADPH + H+ + O2 -> ethionamide N-oxide + NADP+ + H2O; Mus musculus [Celius 2010]
- ethionamide + NADPH + H+ + O2 -> ethionamide N-oxide + NADP+ + H2O (an antibiotic agent); Homo sapiens [Phillips 2007a]

References:
[Ziegler 1966] Ziegler, D.M.; Pettit, F.H. Microsomal oxidases. I. The isolation and dialkylarylamine oxygenase activity of pork liver microsomes (1966), Biochemistry, 5, 2932-2938.
[Poulsen 1976] Poulsen, L.L.; Sofer, S.S.; Ziegler, D.M. Properties and applications of an immobilized mixed-function hepatic drug oxidase (1976), Methods Enzymol., 44, 849-856.
[Ziegler 1978] Ziegler, D.M.; Poulsen, L.L. Hepatic microsomal mixed-function amine oxidase (1978), Methods Enzymol., 52, 142-151.
[Prough 1981] Prough, R.A.; Freeman, P.C.; Hines, R.N. The oxidation of hydrazine derivatives catalyzed by the purified liver microsomal FAD-containing monooxygenase (1981), J. Biol. Chem., 256, 4178-4184.
[Beaty 1981a] Beaty, N.B.; Ballou, D.P. The reductive half-reaction of liver microsomal FAD-containing monooxygenase (1981), J. Biol. Chem., 256, 4611-4618.
[Beaty 1981b] Beaty, N.B.; Ballou, D.P. The oxidative half-reaction of liver microsomal FAD-containing monooxygenase (1981), J. Biol. Chem., 256, 4619-4625.
[Yamada 1990] Yamada, H.; Yuno, K.; Oguri, K.; Yoshimura, H. Multiplicity of liver microsomal flavin-containing monooxygenase in the guinea pig: its purification and characterization (1990), Arch. Biochem. Biophys., 280, 305-312.
[Tynes 1985b] Tynes, R.E.; Hodgson, E. Catalytic activity and substrate specificity of the flavin-containing monooxygenase in microsomal systems: characterization of the hepatic, pulmonary and renal enzymes of the mouse, rabbit, and rat (1985), Arch. Biochem. Biophys., 240, 77-93.
[Poulsen 1979b] Poulsen, L.L.; Hyslop, R.M.; Ziegler, D.M. S-Oxygenation of N-substituted thioureas catalyzed by the pig liver microsomal FAD-containing monooxygenase (1979), Arch. Biochem. Biophys., 198, 78-88.
[Paterson 1983] Paterson, J.R.; Hood, H.T.; Skellern, G.G. The role of porcine thyroid peroxidase and FAD-containing monooxygenase in the metabolism of 1-methyl-2-thioimidazole (methimazole) (1983), Biochem. Biophys. Res. Commun., 116, 449-455.
[Wu 1995] Wu, R.F.; Ichikawa, Y. An essential lysyl residue (Lys208) in the substrate-binding site of porcine FAD-containing monooxygenase (1995), Eur. J. Biochem., 229, 749-753.
[Cashman 1999] Cashman, J.R.; Xiong, Y.; Lin, J.; Verhagen, H.; van Poppel, G.; van Bladeren, P.J.; Larsen-Su, S.; Williams, D. In vitro and in vivo inhibition of human flavin-containing monooxygenase form 3 (FMO3) in the presence of dietary indoles (1999), Biochem. Pharmacol., 58, 1047-1055.
[Kawaji 1995] Kawaji, A.; Miki, T.; Takabatake, E. Partial purification and substrate specificity of flavin-containing monooxygenase from rat brain microsomes (1995), Biol. Pharm. Bull., 18, 1657-1659.
[Wu 1994] Wu, R.F.; Ichikawa, Y. Characteristic properties and kinetic analysis with neurotoxins of porcine FAD-containing monooxygenase (1994), Biochim. Biophys. Acta, 1208, 204-210.
[Adali 1999] Adali, O.; Carver, G.C.; Philpot, R.M. The effect of arginine-428 mutation on modulation of activity of human liver flavin monooxygenase 3 (FMO3) by imipramine and chlorpromazine (1999), Exp. Toxicol. Pathol., 51, 271-276.
[Cashman 2000] Cashman, J.R. Human flavin-containing monooxygenase: substrate specificity and role in drug metabolism (2000), Curr. Drug Metab., 1, 181-191.
[Overby 1997] Overby, L.H.; Carver, G.C.; Philpot, R.M. Quantitation and kinetic properties of hepatic microsomal and recombinant flavin-containing monooxygenases 3 and 5 from humans (1997), Chem. Biol. Interact., 106, 29-45.
[Chiba 1988] Chiba, K.; Kubota, E.; Miyakawa, T.; Kato, Y.; Ishizaki, T. Characterization of hepatic microsomal metabolism as an in vivo detoxication pathway of 1-methyl-4-phenyl-1,2,3,6-tetrahydropyridine in mice (1988), J. Pharmacol. Exp. Ther., 246, 1108-1115.
[Chiba 1995] Chiba, K.; Kobayashi, K.; Itoh, K.; Itoh, S.; Chiba, T.; Ishizaki, T.; Kamataki, T. N-oxygenation of 1-methyl-4-phenyl-1,2,3,6-tetrahydropyridine by the rat liver flavin-containing monooxygenase expressed in yeast cells (1995), Eur. J. Pharmacol., 293, 97-100.
[Wu 2004] Wu, R.F.; Liao, C.X.; Tomita, S.; Ichikawa, Y.; Terada, L.S. Porcine FAD-containing monooxygenase metabolizes lidocaine, bupivacaine and propranolol in vitro (2004), Life Sci., 75, 1011-1019.
[Schlenk 2004] Schlenk, D.; Yeung, C.; Rettie, A. Unique monooxygenation pattern indicates novel flavin-containing monooxygenase in liver of rainbow trout (2004), Mar. Environ. Res., 58, 499-503.
[Cashman 2005] Cashman, J.R. Some distinctions between flavin-containing and cytochrome P450 monooxygenases (2005), Biochem. Biophys. Res. Commun., 338, 599-604.
[Elfarra 2005] Elfarra, A.A.; Krause, R.J. Potential roles of flavin-containing monooxygenases in sulfoxidation reactions of L-methionine, N-acetyl-L-methionine and peptides containing L-methionine (2005), Biochim. Biophys. Acta, 1703, 183-189.
[Demirdoegen 2005] Demirdoegen, B.C.; Adali, O. Characterization and modulation by drugs of sheep liver microsomal flavin monooxygenase activity (2005), Cell Biochem. Funct., 23, 245-251.
[Furnes 2005] Furnes, B.; Schlenk, D. Extrahepatic metabolism of carbamate and organophosphate thioether compounds by the flavin-containing monooxygenase and cytochrome P450 systems (2005), Drug Metab. Dispos., 33, 214-218.
[Borbas 2006a] Borbas, T.; Zhang, J.; Cerny, M.A.; Liko, I.; Cashman, J.R. Investigation of structure and function of a catalytically efficient variant of the human flavin-containing monooxygenase form 3 (2006), Drug Metab. Dispos., 34, 1995-2002.
[Borbas 2006b] Borbas, T.; Benko, B.; Dalmadi, B.; Szabo, I.; Tihanyi, K. Insulin in flavin-containing monooxygenase regulation. Flavin-containing monooxygenase and cytochrome P450 activities in experimental diabetes (2006), Eur. J. Pharm. Sci., 28, 51-58.
[Vyas 2006] Vyas, P.M.; Roychowdhury, S.; Koukouritaki, S.B.; Hines, R.N.; Krueger, S.K.; Williams, D.E.; Nauseef, W.M.; Svensson, C.K. Enzyme-mediated protein haptenation of dapsone and sulfamethoxazole in human keratinocytes: II. Expression and role of flavin-containing monooxygenases and peroxidases (2006), J. Pharmacol. Exp. Ther., 319, 497-505.
[Zhou 2006] Zhou, J.; Shephard, E.A. Mutation, polymorphism and perspectives for the future of human flavin-containing monooxygenase 3 (2006), Mutat. Res., 612, 165-171.
[Krueger 2005] Krueger, S.K.; Williams, D.E. Mammalian flavin-containing monooxygenases: structure/function, genetic polymorphisms and role in drug metabolism (2005), Pharmacol. Ther., 106, 357-387.
[Phillips 2007a] Phillips, I.R.; Francois, A.A.; Shephard, E.A. The flavin-containing monooxygenases (FMOs): genetic variation and its consequences for the metabolism of therapeutic drugs (2007), Curr. Pharmacogenomics, 5, 292-313.
[Zhang 2007] Zhang, J.; Cerny, M.A.; Lawson, M.; Mosadeghi, R.; Cashman, J.R. Functional activity of the mouse flavin-containing monooxygenase forms 1, 3, and 5 (2007), J. Biochem. Mol. Toxicol., 21, 206-215.
[Alfieri 2008] Alfieri, A.; Malito, E.; Orru, R.; Fraaije, M.W.; Mattevi, A. Revealing the moonlighting role of NADP in the structure of a flavin-containing monooxygenase (2008), Proc. Natl. Acad. Sci. USA, 105, 6572-6577.
[Phillips 2008] Phillips, I.R.; Shephard, E.A. Flavin-containing monooxygenases: mutations, disease and drug response (2008), Trends Pharmacol. Sci., 29, 294-301.
[Lickteig 2009] Lickteig, A.J.; Riley, R.; Melton, R.J.; Reitz, B.A.; Fischer, H.D.; Stevens, J.C. Expression and characterization of functional dog flavin-containing monooxygenase 3 (2009), Drug Metab. Dispos., 37, 1987-1990.
[Hai 2009] Hai, X.; Adams, E.; Hoogmartens, J.; Van Schepdael, A. Enantioselective in-line and off-line CE methods for the kinetic study on cimetidine and its chiral metabolites with reference to flavin-containing monooxygenase genetic isoforms (2009), Electrophoresis, 30, 1248-1257.
[Aktas 2009] Aktas, D.; Can Demirdögen, B.; Adali, O. Metabolism of methimazole by bovine liver microsomal flavine monooxygenase: modulation by imipramine and chlorpromazine, comparison with sheep enzyme (2009), Turk. J. Biochem., 34, 44-50.
[Castrignano 2010] Castrignano, S.; Sadeghi, S.J.; Gilardi, G. Electro-catalysis by immobilised human flavin-containing monooxygenase isoform 3 (hFMO3) (2010), Anal. Bioanal. Chem., 398, 1403-1409.
[Reddy 2010] Reddy, R.R.; Ralph, E.C.; Motika, M.S.; Zhang, J.; Cashman, J.R. Characterization of human flavin-containing monooxygenase (FMO) 3 and FMO5 expressed as maltose-binding protein fusions (2010), Drug Metab. Dispos., 38, 2239-2245.
[Rioz-Martinez 2011] Rioz-Martinez, A.; Kopacz, M.; de Gonzalo, G.; Torres Pazmino, D.E.; Gotor, V.; Fraaije, M.W. Exploring the biocatalytic scope of a bacterial flavin-containing monooxygenase (2011), Org. Biomol. Chem., 9, 1337-1341.
[Celius 2010] Celius, T.; Pansoy, A.; Matthews, J.; Okey, A.B.; Henderson, M.C.; Krueger, S.K.; Williams, D.E. Flavin-containing monooxygenase-3: induction by 3-methylcholanthrene and complex regulation by xenobiotic chemicals in hepatoma cells and mouse liver (2010), Toxicol. Appl. Pharmacol., 247, 60-69.
[Lang 1998] Lang, D.H.; Yeung, C.K.; Peter, R.M.; Ibarra, C.; Gasser, R.; Itagaki, K.; Philpot, R.M.; Rettie, A.E. Isoform specificity of trimethylamine N-oxygenation by human flavin-containing monooxygenase (FMO) and P450 enzymes: selective catalysis by FMO3 (1998), Biochem. Pharmacol., 56, 1005-1012.
[Fedejko-Kap 2011] Fedejko-Kap, B.; Niemira, M.; Radominska-Pandya, A.; Mazerska, Z. Flavin monooxygenases, FMO1 and FMO3, not cytochrome P450 isoenzymes, contribute to metabolism of anti-tumour triazoloacridinone, C-1305, in liver microsomes and HepG2 cells (2011), Xenobiotica, 41, 1044-1055.
[Motika 2012] Motika, M.S.; Zhang, J.; Ralph, E.C.; Dwyer, M.A.; Cashman, J.R. pH dependence on functional activity of human and mouse flavin-containing monooxygenase 5 (2012), Biochem. Pharmacol., 83, 962-968.
[Uno 2013] Uno, Y.; Shimizu, M.; Yamazaki, H. Molecular and functional characterization of flavin-containing monooxygenases in cynomolgus macaque (2013), Biochem. Pharmacol., 85, 1837-1847.
[Huang 2017] Huang, L.; Romero, E.; Ressmann, A.; Rudroff, F.; Hollmann, F.; Fraaije, M.; Kara, S. Nicotinamide adenine dinucleotide-dependent redox-neutral convergent cascade for lactonizations with type II flavin-containing monooxygenase (2017), Adv. Synth. Catal., 359, 2142-2148 .
[Catucci 2017] Catucci, G.; Polignano, I.; Cusumano, D.; Medana, C.; Gilardi, G.; Sadeghi, S.J. Identification of human flavin-containing monooxygenase 3 substrates by a colorimetric screening assay (2017), Anal. Biochem., 522, 46-52 .
[Wicht 2016] Wicht, D.K. The reduced flavin-dependent monooxygenase SfnG converts dimethylsulfone to methanesulfinate (2016), Arch. Biochem. Biophys., 604, 159-166 .
[Ameria 2015] Ameria, S.P.; Jung, H.S.; Kim, H.S.; Han, S.S.; Kim, H.S.; Lee, J.H. Characterization of a flavin-containing monooxygenase from Corynebacterium glutamicum and its application to production of indigo and indirubin (2015), Biotechnol. Lett., 37, 1637-1644 .
[Saraav 2017] Saraav, I.; Pandey, K.; Misra, R.; Singh, S.; Sharma, M.; Sharma, S. Characterization of MymA protein as a flavin-containing monooxygenase and as a target of isoniazid (2017), Chem. Biol. Drug Des., 89, 152-160 .
[Uehara 2015] Uehara, S.; Uno, Y.; Inoue, T.; Murayama, N.; Shimizu, M.; Sasaki, E.; Yamazaki, H. Activation and deactivation of 1-methyl-4-phenyl-1,2,3,6-tetrahydropyridine by cytochrome P450 enzymes and flavin-containing monooxygenases in common marmosets (Callithrix jacchus) (2015), Drug Metab. Dispos., 43, 735-742 .
[Tanino 2017] Tanino, T.; Bando, T.; Komada, A.; Nojiri, Y.; Okada, Y.; Ueda, Y.; Sakurai, E. Hepatic flavin-containing monooxygenase 3 enzyme suppressed by type 1 allergy-produced nitric oxide (2017), Drug Metab. Dispos., 45, 1189-1196 .
[Taniguchi-Takizawa 2015] Taniguchi-Takizawa, T.; Shimizu, M.; Kume, T.; Yamazaki, H. Benzydamine N-oxygenation as an index for flavin-containing monooxygenase activity and benzydamine N-demethylation by cytochrome P450 enzymes in liver microsomes from rats, dogs, monkeys, and humans (2015), Drug Metab. Pharmacokinet., 30, 64-69 .
[Phillips 2017] Phillips, I.R.; Shephard, E.A. Drug metabolism by flavin-containing monooxygenases of human and mouse (2017), Expert. Opin. Drug Metab. Toxicol., 13, 167-181 .
[Pimviriyakul 2017] Pimviriyakul, P.; Thotsaporn, K.; Sucharitakul, J.; Chaiyen, P. Kinetic mechanism of the dechlorinating flavin-dependent monooxygenase HadA (2017), J. Biol. Chem., 292, 4818-4832 .
[Fu 2017] Fu, C.W.; Lin, T.H. Predicting the metabolic sites by flavin-containing monooxygenase on drug molecules using SVM classification on computed quantum mechanics and circular fingerprints molecular descriptors (2017), PLoS ONE, 12, e0169910 .
[Bortolussi 2021] Bortolussi, S.; Catucci, G.; Gilardi, G.; Sadeghi, S.J. N- and S-oxygenation activity of truncated human flavin-containing monooxygenase 3 and its common polymorphic variants (2021), Arch. Biochem. Biophys., 697, 108663 .
[Catucci 2018] Catucci, G.; Bortolussi, S.; Rampolla, G.; Cusumano, D.; Gilardi, G.; Sadeghi, S.J. Flavin-containing monooxygenase 3 polymorphic variants significantly affect clearance of tamoxifen and clomiphene (2018), Basic Clin. Pharmacol. Toxicol., 123, 687-691 .
[Cheropkina 2021] Cheropkina, H.; Catucci, G.; Marucco, A.; Fenoglio, I.; Gilardi, G.; Sadeghi, S. Human flavin-containing monooxygenase 1 and its long-sought hydroperoxyflavin intermediate (2021), Biochem. Pharmacol., 193, 114763 .
[Veeravalli 2020] Veeravalli, S.; Phillips, I.R.; Freire, R.T.; Varshavi, D.; Everett, J.R.; Shephard, E.A. Flavin-containing monooxygenase 1 catalyzes the production of taurine from hypotaurine (2020), Drug Metab. Dispos., 48, 378-385 .
[Catucci 2019] Catucci, G.; Gao, C.; Rampolla, G.; Gilardi, G.; Sadeghi, S.J. Uncoupled human flavin-containing monooxygenase 3 releases superoxide radical in addition to hydrogen peroxide (2019), Free Radic. Biol. Med., 145, 250-255 .
[Matsumoto 2021] Matsumoto, K.; Hasegawa, T.; Ohara, K.; Kamei, T.; Koyanagi, J.; Akimoto, M. Role of human flavin-containing monooxygenase (FMO) 5 in the metabolism of nabumetone Baeyer-Villiger oxidation in the activation of the intermediate metabolite, 3-hydroxy nabumetone, to the active metabolite, 6-methoxy-2-naphthylacetic acid in vitro (2021), Xenobiotica, 51, 155-166 .